Type: synthetic organic

Targets:
OX1 receptor [HCRTR1] (agonist, non-selective; pEC50 7.6; human; PMID 34101446)
OX2 receptor [HCRTR2] (agonist, non-selective; pEC50 7.6; human)

Ligand: RTOXA-43